Chorismate biosynthesis in Marinobacter nauticus (strain ATCC 700491 / DSM 11845 / VT8) (Marinobacter aquaeolei)

Class: Metabolic intermediate biosynthesis

Sub-pathway: chorismate from D-erythrose 4-phosphate and phosphoenolpyruvate
Step 3 of 7: 3-dehydroquinate dehydratase, gene aroQ (Maqu_3443), UniProt A1U695, EC 4.2.1.10
  3-dehydroquinate = 3-dehydroshikimate + H2O [RHEA:21096]
  Evidence for the pathway: by sequence model
Step 4 of 7: Shikimate dehydrogenase (NADP(+)), gene aroE (Maqu_0048), UniProt A1TWN6, EC 1.1.1.25
  shikimate + NADP(+) = 3-dehydroshikimate + NADPH + H(+) [RHEA:17737]
  Evidence for the pathway: by sequence model
Step 7 of 7: Chorismate synthase, gene aroC (Maqu_1568), UniProt A1U0Y3, EC 4.2.3.5
  5-O-(1-carboxyvinyl)-3-phosphoshikimate = chorismate + phosphate [RHEA:21020]
  Cofactors: FMNH2
  Evidence for the pathway: by sequence model
